damascenone
organism not stated, Comparative Toxicogenomics Database, MeSH C502869

Damascenone results in decreased susceptibility to protein:
- TNF (PMID 22023385)
